palmitoleic acid
Salmo salar, Comparative Toxicogenomics Database, MeSH C008757

Effects on cell and tissue processes:
- [Glyphosate results in decreased regulation of cellular metabolic process] which results in increased abundance of palmitoleic acid, in Hepatocytes (PMID 35429611)
